An enzyme

## Reaction
* (2E,6E)-farnesyl diphosphate + 7 isopentenyl diphosphate = 7 diphosphate + all-trans-decaprenyl diphosphate

## Reactions in KEGG
* trans,trans-Farnesyl diphosphate + 7 Isopentenyl diphosphate <=> all-trans-Decaprenyl diphosphate + 7 Diphosphate (R09249)

## Substrates
* (2E,6E)-farnesyl diphosphate; isopentenyl diphosphate

## Products
* diphosphate; all-trans-decaprenyl diphosphate

## Pathways
* Terpenoid backbone biosynthesis (map00900)

The enzyme described above: all-trans-decaprenyl-diphosphate synthase
EC 2.5.1.91
Class: Transferases > Transferring alkyl or aryl groups, other than methyl groups > Transferring alkyl or aryl groups, other than methyl groups (only sub-subclass identified to date)
Systematic name: (2E,6E)-farnesyl-diphosphate:isopentenyl-diphosphate farnesyltranstransferase (adding 7 isopentenyl units)
Also called: decaprenyl-diphosphate synthase; decaprenyl pyrophosphate synthetase; polyprenylpyrophosphate synthetase; terpenoidallyltransferase; terpenyl pyrophosphate synthetase; trans-prenyltransferase

## Comment
* This enzyme catalyses the condensation reactions resulting in the formation of all-trans-decaprenyl diphosphate, the isoprenoid side chain of ubiquinone-10 and menaquinone-10. The enzyme adds seven isopentenyl diphosphate molecules sequentially to farnesyl diphosphate with trans stereochemistry.

## Orthologs
* decaprenyl-diphosphate synthase subunit 1 (PDSS1, K12504): human PDSS1
* decaprenyl-diphosphate synthase subunit 2 (PDSS2, K12505): human PDSS2

## History
* EC 2.5.1.91 created 2010

## References
* Saiki R et al. Characterization of solanesyl and decaprenyl diphosphate synthases in mice and humans. FEBS J 272:5606-22 (2005) PMID:16262699
